Pathway figure: Molecular mechanisms of immunogenic cell death (ICD) related to reactive oxygen species (ROS) production and endoplasmic reticulum (ER) stress
Paper: Regulation of immunogenic cell death and potential applications in cancer therapy. Kun Fang, et al. Front Immunol. 2025;16(NA). PMC11979251, F3
Text mining of the figure suggests these Homo sapiens genes: ATF6, SP1, ATF4

Caption: The molecular mechanisms of immunogenic cell death (ICD) related to reactive oxygen species (ROS) production and endoplasmic reticulum (ER) stress. DOX and TCy5 stimulate ICD through the large quantity of ROS produced after mitochondrial damage. Ascomylactam C (AsC) increases the formation of ROS in mitochondria, activating the PERK-eIF2α-ATF4 signaling pathway, upregulating the expression of upstream p-PERK and p-eIF2α, and downstream ATF4 and CHOP, and ultimately inducing ICD. Pinellia pedatisecta schott extract (PE) and cisplatin increase the expression of ATF3 and IRE1α. Marsdenia tenacissima extract (MTE) can induce ICD through the ATF6 pathway of ER stress. Oleandrin can simultaneously activate the PERK-eIF2α and IRE1α-XBP1 pathways to induce ICD
